Pathway figure: Metabolic map of key metabolites during fermentation
Paper: Innovative enhancement of flavor profiles and functional metabolites composition in Pandanus amaryllifolius through lactic acid bacteria fermentation. Junping Zhou, et al. Food Chem X. 2024 Dec 30;24(NA). PMC11582449, F5

Caption: The metabolic map of key metabolites during fermentation. The substances with frames are the differentially abundant metabolites, whereas the substances without frames are the intermediate metabolites in the metabolic pathway
